CALM2P2 (Homo sapiens): relations recorded in Comparative Toxicogenomics Database

CALM2P2 is affected by methylparaben [PMID 31745603].